CASC2 (Homo sapiens): relations recorded in Comparative Toxicogenomics Database

CASC2 is affected by S-(1,2-dichlorovinyl)-L-cysteine [PMID 35811015]; butanal [PMID 26079696]; pentanal [PMID 26079696]; silicon dioxide [PMID 25895662].